Pathway figure: Mitophagy in acute and fractionated gamma radiation–induced nephropathy in rats: insight into molecular biology and repurposing of rosuvastatin
Paper: Role of mitophagy in acute and fractionated gamma radiation–induced nephropathy in rats: insight into molecular biology and repurposing of rosuvastatin. Noha A. Fadel, et al. Naunyn Schmiedebergs Arch Pharmacol. 2025 Dec 29;399(6). PMC13086739, F8

Caption: Schematic diagram showing the proposed mechanism of rosuvastatin (ROSU, 10 mg/kg) in mitigating radiation-induced nephropathy, highlighting its novel role in shifting cell fate from apoptosis toward mitophagy through activation of the SIRT1/FOXO3a signaling pathway. FOXO3a, forkhead box O3a; Parkin, Parkinson protein 2 E3 ubiquitin protein ligase; PINK1, PTEN-induced putative kinase 1; ROS, reactive oxygen species; SIRT1, sirtuin 1; SOD, superoxide dismutase
